MNXR133807: sepiapterin reductase (L-erythro-7,8-dihydrobiopterin forming)

Reaction: Unknown (MNXM1104963) + NADP(+) (MNXM5) = acetophenone (MNXM1719) + NADPH (MNXM738702)
Not balanced or not checked.
Compounds:
- Unknown (MNXM1104963; sabiorkM:7)
- NADP(+) (MNXM5; chebi:58349), C21H25N7O17P3, charge -3, SMILES NC(=O)C1=CC=C[N+]([C@@H]2O[C@H](COP(=O)([O-])OP(=O)([O-])OC[C@H]3O[C@@H](N4C=NC5=C4N=CN=C5N)[C@H](OP(=O)([O-])[O-])[C@@H]3O)[C@@H](O)[C@H]2O)=C1
- acetophenone (MNXM1719; chebi:27632), C8H8O, charge 0, SMILES CC(=O)C1=CC=CC=C1
- NADPH (MNXM738702; chebi:57783), C21H26N7O17P3, charge -4, SMILES NC(=O)C1=CN([C@@H]2O[C@H](COP(=O)([O-])OP(=O)([O-])OC[C@H]3O[C@@H](N4C=NC5=C4N=CN=C5N)[C@H](OP(=O)([O-])[O-])[C@@H]3O)[C@@H](O)[C@H]2O)C=CC1
EC numbers: 1.1.1.153 (sepiapterin reductase (L-erythro-7,8-dihydrobiopterin forming))

The same reaction in each source database:
- SABIO-RK 9569: H+ + NADPH + Acetophenone = Unknown + NADP+
